ORC6: innate immunity interactions
Curated in InnateDB. Organism: Homo sapiens.

- APP physically associates with ORC6 (physical association). protein array, PMID 21832049